Operon: yehS
Species: Escherichia coli K-12 MG1655
Database: RegulonDB 14.5
Location: 2211726-2212196, reverse strand
Promoter sequences: the transcription start is the capital letter

Genes in order:
1. yehS (b2124): DUF1456 domain-containing protein YehS

Transcription units:
- yehS, from promoter yehSp. Weak evidence, PMID 16862137.
